MNXR172507: deoxyadenosine kinase

Reaction: CTP (MNXM1103718) + 2'-deoxyadenosine (MNXM625) = dAMP (MNXM432) + CDP
Not balanced or not checked.
Compounds:
- CTP (MNXM1103718; chebi:37563), C9H12N3O14P3, charge -4, SMILES NC1=NC(=O)N([C@@H]2O[C@H](COP(=O)([O-])OP(=O)([O-])OP(=O)([O-])[O-])[C@@H](O)[C@H]2O)C=C1
- 2'-deoxyadenosine (MNXM625; chebi:17256), C10H13N5O3, charge 0, SMILES NC1=NC=NC2=C1N=CN2[C@H]1C[C@H](O)[C@@H](CO)O1
- dAMP (MNXM432; chebi:58245), C10H12N5O6P, charge -2, SMILES NC1=NC=NC2=C1N=CN2[C@H]1C[C@H](O)[C@@H](COP(=O)([O-])[O-])O1
- CDP (named as in the source reaction)
EC numbers: 2.7.1.76 (deoxyadenosine kinase)

The same reaction in each source database:
- SABIO-RK 14671: CTP + Deoxyadenosine = dAMP + CDP
